KRTAP26-1
Organism: Homo sapiens
Identifier: Q6PEX3
Protein name: Keratin-associated protein 26-1

Regulation collected from pathway and interaction resources:
Binding partners, no direction known: GRN [HINT, IntAct; PMID 25910212, 25416956, 31515488]; HOXA1 [HuRI, IntAct; PMID 25416956, 32296183]; KRTAP12-2 [HuRI, IntAct; PMID 25416956, 32296183]; KRTAP4-2 [HuRI, IntAct; PMID 25416956, 32296183]; KRTAP5-6 [HuRI, IntAct; PMID 25416956, 32296183]; KRTAP9-2 [HuRI, IntAct; PMID 25416956, 32296183]

Intercellular roles and location: intracellular